Organism: Bacillus subtilis 168
Source: SubtiWiki

Genes in order:
1. menE (BSU_30790): o-succinylbenzoate-CoA ligase
2. menC (BSU_30780): O-succinylbenzoate synthase

Sigma factor: sigA, sigB

Operon: menE to menC operon
